Receptor: Pth1r
Organism: Mus musculus
Protein name: Parathyroid hormone/parathyroid hormone-related peptide receptor

Ligands in cell-cell communication lists:
- Pthlh (Parathyroid hormone-related protein): listed by Baccin 2020, Cain 2020, CellChatDB v2, CellTalkDB, ConnectomeDB2025, Ding 2016, LIANA mouse consensus, NeuronChatDB, NicheNet v1, Skelly 2018, Yuzwa 2016; PTH signalling; secreted signaling; Neuropeptide; inferred from the human pair; secreted ligand; curators' verdict: correct; PMID 29577935, 2558877, 8702701, 9108031
- Pth (Parathyroid hormone): listed by Baccin 2020, CellChatDB v2, CellTalkDB, ConnectomeDB2025, LIANA mouse consensus, NicheNet v1, OmniPath ligrecextra, Skelly 2018; PTH signalling; secreted signaling; KEGG: mmu04080; inferred from the human pair; stimulation; secreted ligand; curators' verdict: not expressed; PMID 12586782, 12947048, 31594997, 9108031, 35932760, 19674967, 36482086, 18981475, 29444827, 37148874
- Pth2 (Tuberoinfundibular peptide of 39 residues): listed by Baccin 2020, Cain 2020, CellChatDB v2, ConnectomeDB2025, LIANA mouse consensus, NicheNet v1, OmniPath ligrecextra, Skelly 2018; PTH signalling; secreted signaling; KEGG: mmu04080; inferred from the human pair; inhibition; secreted ligand; curators' verdict: not expressed; PMID 11159842, 10854439
- Adcyap1 (Pituitary adenylate cyclase-activating polypeptide): listed by LIANA mouse consensus, NicheNet v1, OmniPath ligrecextra; predicted; PMID 32196115
- Adm (Pro-adrenomedullin): listed by LIANA mouse consensus, NicheNet v1, OmniPath ligrecextra; predicted; PMID 32196115
- Adm2 (Protein ADM2): listed by LIANA mouse consensus, NicheNet v1, OmniPath ligrecextra; predicted; PMID 32196115
- Avp (Vasopressin-neurophysin 2-copeptin): listed by LIANA mouse consensus, NicheNet v1, OmniPath ligrecextra; predicted; PMID 32196115
- Calca (Calcitonin gene-related peptide 1): listed by LIANA mouse consensus, NicheNet v1, OmniPath ligrecextra; predicted; PMID 32196115
- Cga (Glycoprotein hormones alpha chain): listed by LIANA mouse consensus, NicheNet v1, OmniPath ligrecextra; predicted; PMID 32196115
- Crh (Corticotropin-releasing hormone): listed by LIANA mouse consensus, NicheNet v1, OmniPath ligrecextra; predicted; PMID 32196115
- Fshb (Follitropin subunit beta): listed by LIANA mouse consensus, NicheNet v1, OmniPath ligrecextra; predicted; PMID 32196115
- Ghrh (Somatoliberin): listed by LIANA mouse consensus, NicheNet v1, OmniPath ligrecextra; predicted; PMID 32196115
- Gip (Gastric inhibitory polypeptide): listed by LIANA mouse consensus, NicheNet v1, OmniPath ligrecextra; predicted; PMID 32196115
- Iapp (Islet amyloid polypeptide): listed by LIANA mouse consensus, NicheNet v1, OmniPath ligrecextra; predicted; PMID 32196115
- Nps (Neuropeptide S): listed by LIANA mouse consensus, NicheNet v1, OmniPath ligrecextra; predicted; PMID 32196115
- Pomc (Pro-opiomelanocortin): listed by LIANA mouse consensus, NicheNet v1, OmniPath ligrecextra; predicted; PMID 32196115
- Ptrh1 (Probable peptidyl-tRNA hydrolase): listed by Cain 2020, Ding 2016, Yuzwa 2016
- Rln3 (Relaxin-3): listed by LIANA mouse consensus, NicheNet v1, OmniPath ligrecextra; predicted; PMID 32196115
- Gcg (Pro-glucagon): listed by NicheNet v1, OmniPath ligrecextra; predicted; PMID 32196115
- Insl3 (Insulin-like 3): listed by LIANA mouse consensus, NicheNet v1; predicted
- Lhb (Lutropin subunit beta): listed by LIANA mouse consensus, NicheNet v1; predicted
- Sct (Secretin): listed by NicheNet v1, OmniPath ligrecextra; predicted; PMID 32196115
- Tshb (Thyrotropin subunit beta): listed by LIANA mouse consensus, NicheNet v1; predicted
- Vip (VIP peptides): listed by LIANA mouse consensus, NicheNet v1; predicted
- A0A0R4J003: listed by OmniPath ligrecextra; PMID 32196115
- A2RTV8: listed by OmniPath ligrecextra; PMID 32196115
- Calcb (Calcitonin gene-related peptide 2): listed by NicheNet v1; predicted
- Calm1 (Calmodulin-1): listed by NicheNet v1; predicted
- E9Q4F3: listed by OmniPath ligrecextra; PMID 32196115
- G3X9G6: listed by OmniPath ligrecextra; PMID 32196115
- Gnas (Protein ALEX): listed by CellTalkDB; PMID 28363951
- Q5RL10: listed by OmniPath ligrecextra; PMID 32196115
- Q924X4: listed by OmniPath ligrecextra; stimulation; PMID 36409914, 8683730, 35932760, 8702701, 19674967, 9108031, 16189514, 2558877, 36482086, 29577935, 37587780, 15361064, 37148874
- Rln1 (Prorelaxin 1): listed by NicheNet v1; predicted